Exchange and demand reactions in Papiliotrema laurentii
Subsystem of papla-GEM, a genome-scale metabolic model of Papiliotrema laurentii. It holds 153 reactions.

Boundary reactions, extracellular, both ways: ammonium; H+; iron(2+); oxygen; phosphate; sulphate; H2O; D-glucose; potassium; sodium.

Boundary reactions, extracellular, leaves the system: carbon dioxide; glycerol; (1->3)-beta-D-glucan; (R)-carnitine; (R)-lactate; (R)-mevalonate; (R)-pantothenate; (R,R)-2,3-butanediol; (S)-3-methyl-2-oxopentanoate; (S)-lactate; (S)-malate; 1-(sn-glycero-3-phospho)-1D-myo-inositol; 2'-deoxyadenosine; 2'-deoxyinosine; 2-isopropylmalate; 2-methylbutanal; 2-methylbutanol; 2-oxoglutarate; 2-phenylethanol; 3-methylbutanal; 4-aminobenzoate; 5-aminolevulinate; 5-formyltetrahydrofolic acid; 7,8-diaminononanoate; 8-amino-7-oxononanoate; 9H-xanthine; acetaldehyde; acetate; adenine; adenosine 3',5'-bismonophosphate; adenosine; allantoate; allantoin; trehalose; alpha-D-glucosamine 6-phosphate; biotin; choline; citrate; cytidine; cytosine; D-arabinose; D-fructose; D-galactose; D-galacturonate; D-glucitol; D-mannose; D-ribose; D-xylose; decanoate; dTTP; episterol; ergosterol; ethanol; ethanolamine; ethyl acetate; fecosterol; FMN; formate; fumarate; gamma-aminobutyrate; glutathione disulfide; glutathione; L-glycine; glycolaldehyde; glyoxylate; guanine; guanosine; hypoxanthine; indol-3-ylacetaldehyde; inosine; isoamyl acetate; isoamylol; isobutanol; isobutyl acetate; isobutyraldehyde; L-alanine; L-arabinitol; L-arabinose; L-arginine; L-asparagine; L-aspartate; L-cysteine; L-glucitol; L-glutamate; L-glutamine; L-histidine; L-homoserine; L-isoleucine; L-leucine; L-lysine; L-methionine; L-phenylalanine; L-proline; L-serine; L-sorbose; L-threonine; L-tryptophan; L-tyrosine; L-valine; lanosterol; maltose; myo-inositol; nicotinate; NMN; ornithine; oxaloacetate; palmitate; palmitoleate; pectin; phenylacetaldehyde; putrescine; pyridoxine; pyruvate; riboflavin; S-adenosyl-L-methionine; S-methyl-L-methionine; sn-glycero-3-phosphocholine; spermidine; spermine; stearate; succinate; sucrose; sulphite; taurine; TDP; thiamine; TMP; tryptophol; uracil; urea; uridine; xylitol; zymosterol; 14-demethyllanosterol; ergosta-5,7,22,24(28)-tetraen-3beta-ol; butyrate; hexanoate; oleate; raffinose; melibiose.

Boundary reactions, cytoplasm, leaves the system: biomass.

Boundary reactions, cytoplasm, closed by default: lipid backbone; lipid chain.